Drug: Pocenbrodib (USAN/INN)
KEGG drug D12924

## Properties
Formula: C28H32FN3O6
Exact mass: 525.2275
Mol weight: 525.57

## Efficacy
Antineoplastic, Transcriptional co-factors inhibitor

## Targets
CREBBP/EP300

## Pathways of the targets
cAMP signaling pathway (hsa04024)
HIF-1 signaling pathway (hsa04066)
FoxO signaling pathway (hsa04068)
Cell cycle (hsa04110)
Pathways in cancer (hsa05200)

## Classification
Target-based classification of drugs > Enzymes > Transferases (EC2) > Acyltransferases > CREBBP/EP300

## Comment
Chemical structure group: DG03313

## Cross-references
CAS: 2304372-79-8
PubChem: 497621337
